Reaction: H+ + NADPH + O2 + Dextromethorphan <-> H2O + NADP+ + Dextrorphan (SABIO-RK)

Homo sapiens: cholesterol 24-hydroxylase (EC 1.14.14.25), CYP46A1 (Q9Y6A2). Source: Broad substrate specificity of human cytochrome P450 46A1 which initiates cholesterol degradation in the brain (PMID 14640697).
  O2 + H+ + NADPH + Dextromethorphan => H2O + Dextrorphan + NADP+; tissue brain; rate law Michaelis-Menten; recombinant; pH 7.2, 37 °C; concentration(NADPH) 0.001 M, kcat 0.00045 mol s^-1 mol^-1, concentration(Dextromethorphan) 4e-06 M, concentration(unknown compound) 5e-07 M